EC 3.2.1.63: 1,2-alpha-L-fucosidase (BRENDA) (part 1 of 2)
Reaction: (Glcalpha(1-4))n + H2O = (Glcalpha(1-4))n-4 + (Glcalpha(1-4))4
Class: Hydrolases > Glycosylases > Glycosidases, i.e. enzymes that hydrolyse O- and S-glycosyl compounds
Synonyms: More, alpha-L-fucosidase, fucosidase, 1,2-alpha-L-, 1,2-alpha-L-fucosidase, alpha-(1--> 2)-L-fucosidase, alpha-L-fucosidase II, alpha-fucosidase, AfcA, AfcA protein, FgFCO1, bfo_2737, Afc3, FucNaFLD, alpha(1,2) fucosidase, Fuc1, alpha1,2-fucosidase, alpha1,2-FUC

Protein in Bifidobacterium bifidum: strain: VIII-210 [Larson 1988]; afcA (Q6JV24) [Katayama 2004]; afcA (Q6JV24) (strain JCM1254) [Katayama 2005]; B2C4H2 (strains D119 and L22) [Ruas-Madiedo 2008]; studied in [Nagae 2007, Wada 2008, Liu 2013]; strain JCM1254, gene afcA [Ashida 2009]
Reaction and mechanism in Bifidobacterium bifidum: (Glcalpha(1-4))n + H2O = (Glcalpha(1-4))n-4 + (Glcalpha(1-4))4 (stepwise reaction mechanism, the first step is the proton transfer from N423 to D766, and the second step involves the hydrolysis reaction via the inversion mechanism catalyzed by the amide group of N423. Assisted by D766, N423 serves as the general base to activate the water molecule to attack the anomeric carbon center. E566 is the general acid to facilitate the cleavage of glycosidic bond between L-fucose and galactose units. The intrinsic resonance structure for the side chain amide group of the asparagine residue is the origin to the catalytic activity) [Liu 2013]
Natural substrates and products in Bifidobacterium bifidum: 2'-fucosyllactose + H2O -> L-fucose + lactose [Ashida 2009, Liu 2013]
Substrates and products in Bifidobacterium bifidum: 2'-L-fucosyllactose + H2O -> L-fucose + lactose (reaction with recombinant Fuc domain) [Katayama 2004, Katayama 2005]; blood group substance H + H2O -> ? (74% of the activity with 2'-fucosyllactose, reaction with recombinant Fuc domain) [Katayama 2004, Katayama 2005]; lacto-N-fucopentaose I + H2O -> ? (61% of the activity with 2'-fucosyllactose, reaction with recombinant Fuc domain) [Katayama 2004, Katayama 2005]; the recombinant Fuc domain shows no activity with 3-fucosyllactose, lacto-N-fucopentaose II, lacto-N-fucopentaose V and blood group substance B [Katayama 2004, Katayama 2005]; mucin + H2O -> ? [Ruas-Madiedo 2008]; 2'-fucosyllactose + H2O -> fucose + lactose [Nagae 2007]; methyl-2-alpha-L-fucopyranosyl-beta-D-galactoside + H2O -> L-fucose + methyl beta-D-galactoside [Nagae 2007]; 2'-fucosyllactose + H2O -> ? (hydrolysis by the Fuc domain of AfcA. N423 and D766 are critical for activating an attacking water molecule and N421 is critical for maintaining the water molecule and the side-chain of E566 (a general acid) in their proper orientations) [Wada 2008]; beta-L-fucosyl fluoride + lactose + H2O -> ? (Hehre resynthesis-hydrolysis is catalyzed by the wild-type Fuc domain of AfcA. Conversion of the inverting alpha-glycosidase to a glycosynthase) [Wada 2008]; 2'-fucosyllactose + H2O -> L-fucose + lactose (simulation of the reaction by the combined quantum mechanical and molecular mechanical approach. Molecular dynamics simulations and free energy profiles support that the overall reaction is a stepwise mechanism) [Liu 2013]
Activators (+) in Bifidobacterium bifidum: mucin highly induces gene expression [Ruas-Madiedo 2008]; Sodium azide (for D766A mutant only) [Nagae 2007]
Inhibitors (-) in Bifidobacterium bifidum: deoxyfuconojirimycin [Nagae 2007]
KM in Bifidobacterium bifidum: 0.53 mM for 2'-fucosyllactose (Fuc domain) [Katayama 2004]; 0.035 mM for 2-fucosyllactose (N421A mutant) [Nagae 2007]; 0.056 mM for 2-fucosyllactose (N421G mutant) [Nagae 2007]; 0.075 mM for 2-fucosyllactose (N423G mutant) [Nagae 2007]; 0.089 mM for 2-fucosyllactose (D766A mutant) [Nagae 2007]; 0.091 mM for 2-fucosyllactose (wild type) [Nagae 2007]; 0.16 mM for 2-fucosyllactose (E566A mutant) [Nagae 2007]; 0.19 mM for 2-fucosyllactose (D766E mutant) [Nagae 2007]; 0.32 mM for 2-fucosyllactose (N423D mutant) [Nagae 2007]; 17 mM for 2-fucosyllactose (E485A mutant) [Nagae 2007]
Function in Bifidobacterium bifidum: physiological function (AfcA plays essential role in degrading alpha1,2-fucosylated milk oligosaccharides and also glycoconjugates, in the gastrointestinal tracts of the host) [Ashida 2009]; evolution (the enzyme belongs to the glycosyl hydrolase family 29, GH29, of retaining fucosidases) [Liu 2013]; the side chain amide group of the asparagine residue, N423, is proposed to act as the general base to activate this water nucleophile, with assistance provided by a nearby D766. In the crystal structure, the D766 is hydrogen bonds with the N423 [Liu 2013]
Variants in Bifidobacterium bifidum: D766A (site directed mutagenesis) [Nagae 2007]; D766E (site directed mutagenesis) [Nagae 2007]; E485A (site directed mutagenesis) [Nagae 2007]; E566A (site directed mutagenesis) [Nagae 2007]; N421A (site directed mutagenesis) [Nagae 2007]; N421G (site directed mutagenesis) [Nagae 2007]; N421G/N423G (site directed mutagenesis) [Nagae 2007]; N423D (site directed mutagenesis) [Nagae 2007]; N423G (site directed mutagenesis) [Nagae 2007]; D766G (most effectively synthesizes 2'-fucosyllactose) [Wada 2008]; N421G (synthesizes 2'-fucosyllactose) [Wada 2008]; N423G (synthesizes 2'-fucosyllactose) [Wada 2008]; N423G (mutagenesis simulation, the mutant still has significant activity) [Liu 2013]
Subunits in Bifidobacterium bifidum: x * 205000, calculated from sequence [Katayama 2004, Katayama 2005]
Molecular weight in Bifidobacterium bifidum: 205000 Da (x * 205000, calculated from sequence) [Katayama 2004, Katayama 2005]
pH stability in Bifidobacterium bifidum: 6.5-7.5 (Fuc domain is stable for 12 h) [Katayama 2004, Katayama 2005]
Thermal stability in Bifidobacterium bifidum: 35 °C (30 min, Fuc domain is stable below) [Katayama 2004, Katayama 2005]
Crystal structure in Bifidobacterium bifidum: of the AfcA catalytic domain in unliganded and complexed forms with the inhibitor deoxyfuconojirimycin, the substrate 2-fucosyllactose, and the products L-fucose and lactose at 1.12-2.10 A resolution [Nagae 2007]
Cloning in Bifidobacterium bifidum: expression of 1,2-alpha-L-fucosidase in Escherichia coli, expression of the Fuc domain (responsible for fucosidase activity) as a hexahistidine-tagged protein in Escherichia coli [Katayama 2004]; overexpression in Escherichia coli, selenomethionine-substituted protein [Nagae 2007]; wild-type and mutant derivatives of the catalytic domain of AfcA (Fuc domain) [Wada 2008]; gene afcA, expression in Escherichia coli and in enzyme-deficient Bifidobacterium longum strain 105-A which renders the transformant able to utilize 2'-fucosyllactose as the sole carbon source [Ashida 2009]
Purification in Bifidobacterium bifidum: recombinant [Katayama 2004]; of the recombinant protein by saturated ammonium sulfate precipitation and Q sepharose fast flow, CHT ceramic hydroxyapatite and gel filtration column chromatography [Nagae 2007]; wild-type and mutant derivatives of the catalytic domain of AfcA (Fuc domain) [Wada 2008]
Application in Bifidobacterium bifidum: medicine (1,2-alpha-L-fucosynthase, derived from an inverting alpha-glycosidase (AfcA) and from a glycosidase with an unusual reaction mechanism, may serve as a promising tool to create biologically active compounds that can be used not only for prebiotics but also for clinical treatments aimed to regulate various cellular processes and infectious diseases) [Wada 2008]
Names used in Bifidobacterium bifidum: AfcA [Katayama 2004, Ruas-Madiedo 2008, Wada 2008, Ashida 2009]; AfcA protein [Katayama 2005]; 1,2-alpha-L-fucosidase [Nagae 2007]; AfcA (from glycoside hydrolase family 95) [Nagae 2007]; AfcA, an inverting glycosidase, belongs to the glycoside hydrolase family GH95 [Ashida 2009]

Protein in Streptosporangium roseum: Sros_4476 (D2B1P1) [Bishnoi 2018]
Substrates and products in Streptosporangium roseum: 2'-fucosyllactose + H2O -> L-fucose + lactose [Bishnoi 2018]; 4-methylumbelliferyl alpha-L-fucopyranoside + H2O -> 4-methylumbelliferone + L-fucopyranose [Bishnoi 2018]; alpha-D-Gal-(1->3)-[alpha-L-Fuc-(1->2)]-beta-D-Gal-(1->4)-D-GlcNAc + H2O -> L-fucose + ? (i.e. blood group antigen B-tetraose type 2, weak substrate) [Bishnoi 2018]; alpha-L-Fuc-(1->2)-beta-D-Gal-(1->3)-beta-D-GlcNAc-(1->3)-beta-D-Gal-(1->4)-D-Glc + H2O -> L-fucose + ? (i.e. blood group antigen H pentaose type-1, weak substrate) [Bishnoi 2018]; alpha-L-Fuc-(1->2)-beta-D-Gal-(1->4)-beta-D-GlcNAc-(1->3)-D-Gal + H2O -> L-fucose + ? (i.e. blood group antigen H-tetraose type 2) [Bishnoi 2018]; alpha-L-Fuc-(1->2)-beta-D-Gal-(1->4)-D-GlcNAc + H2O -> L-fucose + ? (i.e. blood group antigen H triose type-2) [Bishnoi 2018]; beta-D-Gal-(1->3)-[alpha-L-Fuc-(1->4)]-beta-D-GalNAc-(1->3)-D-Gal -> L-fucose + ? (i.e. Lewis a tetraose) [Bishnoi 2018]; biotin-PAA-alpha-L-fucose + H2O -> ? [Bishnoi 2018]; not active with biotin-PAA-alpha-D-galactose [Bishnoi 2018]; the alpha-L-fucosidase domain of the protein accepts both alpha1-2 and alpha1-4 linked fucosylated glycans as substrates and has high affinity for a Fuc-alpha-1,2-Gal motif [Bishnoi 2018]; N-acetyl-propargyl alpha-L-Fuc-(1->2)-beta-D-Gal-(1->4)-beta-D-GlcNAc-(1->3)-beta-D-Gal-(1->4)-beta-D-Glc + H2O -> L-fucose + ? (i.e. blood group antigen H-pentaose type-2 beta-N-acetyl propargyl) [Bishnoi 2018]
Metals and ions in Streptosporangium roseum: Ca2+ (93.4fold increase of activity at 10 mM Ca2+) [Bishnoi 2018]; Mn2+ (6.7fold increase of activity at 10 mM Mn2+) [Bishnoi 2018]; no substantial effect on alpha-L-fucosidase activity upon the addition of 10 mM Mg2+ [Bishnoi 2018]
Inhibitors (-) in Streptosporangium roseum: 3'-fucosyllactose [Bishnoi 2018]; alpha-D-Gal-(1->3)-[alpha-L-Fuc-(1->2)]-beta-D-Gal-(1->4)-D-GlcNAc (i.e. blood group antigen B-tetraose type 2) [Bishnoi 2018]; alpha-D-GalNAc-(1->3)-[alpha-L-Fuc-(1->2)]-beta-D-Gal-(1->4)-D-GlcNAc (i.e. blood group antigen A-tetraose type 2) [Bishnoi 2018]; alpha-L-Fuc-(1->2)-beta-D-Gal-(1->3)-[alpha-L-Fuc-(1->4)]-D-GlcNAc (i.e. Lewisb tetraose) [Bishnoi 2018]; alpha-L-Fuc-(1->2)-beta-D-Gal-(1->4)-beta-D-GlcNAc-(1->3)-D-Gal (i.e. blood group antigen H-tetraose type 2) [Bishnoi 2018]; alpha-L-Fuc-(1->2)-beta-D-Gal-(1->4)-D-GlcNAc (i.e. blood group antigen H-triose type 2) [Bishnoi 2018]; alpha-L-Fuc-(1->2)-beta-D-Gal-(1->4)-[alpha-L-Fuc-(1->3)]-D-GlcNAc (i.e. Lewisy tetraose) [Bishnoi 2018]; beta-D-Gal-(1->3)-[alpha-L-Fuc-(1->4)]-beta-D-GalNAc-(1->3)-D-Gal (i.e. Lewis a tetraose) [Bishnoi 2018]; beta-D-Gal-(1->3)-[alpha-L-Fuc-(1->4)]-beta-D-GlcNAc-(1->3)-beta-D-Gal-(1->4)-[alpha-L-Fuc-(1->3)]-D-Glc (i.e. Lewisa hexaose) [Bishnoi 2018]; beta-D-Gal-(1->4)-[alpha-L-Fuc-(1->3)]-beta-D-GlcNAc-(1->3)-D-Gal (i.e. Lewisx tetraose) [Bishnoi 2018]; Co2+ (0.8fold decrease of activity at 10 mM) [Bishnoi 2018]; Cu2+ (1.0fold decrease of activity at 10 mM) [Bishnoi 2018]; deoxyfuconojirimycin [Bishnoi 2018]; L-fucose [Bishnoi 2018]; no substantial effect on alpha-L-fucosidase activity upon the addition of 10 mM EDTA or 300 mM NaCl [Bishnoi 2018]; mucin [Bishnoi 2018]; N-acetyl-propargyl alpha-L-Fuc-(1->2)-beta-D-Gal-(1->4)-beta-D-GlcNAc-(1->3)-beta-D-Gal-(1->4)-beta-D-Glc (i.e. blood group antigen H-pentaose type-2 beta-N-acetyl propargyl) [Bishnoi 2018]; Ni2+ (1.0fold decrease of activity at 10 mM) [Bishnoi 2018]; Zn2+ (1.2fold decrease of activity at 10 mM) [Bishnoi 2018]
IC50 in Streptosporangium roseum: 0.00044 mM for deoxyfuconojirimycin (at 37°C, pH not specified in the publication) [Bishnoi 2018]; 0.007 mM for alpha-L-Fuc-(1->2)-beta-D-Gal-(1->4)-[alpha-L-Fuc-(1->3)]-D-GlcNAc (at 37°C, pH not specified in the publication) [Bishnoi 2018]; 0.011 mM for alpha-L-Fuc-(1->2)-beta-D-Gal-(1->4)-D-GlcNAc (at 37°C, pH not specified in the publication) [Bishnoi 2018]; 0.019 mM for N-acetyl-propargyl alpha-L-Fuc-(1->2)-beta-D-Gal-(1->4)-beta-D-GlcNAc-(1->3)-beta-D-Gal-(1->4)-beta-D-Glc (at 37°C, pH not specified in the publication) [Bishnoi 2018]; 0.026 mM for alpha-D-Gal-(1->3)-[alpha-L-Fuc-(1->2)]-beta-D-Gal-(1->4)-D-GlcNAc (at 37°C, pH not specified in the publication) [Bishnoi 2018]; 0.046 mM for alpha-L-Fuc-(1->2)-beta-D-Gal-(1->4)-beta-D-GlcNAc-(1->3)-D-Gal (at 37°C, pH not specified in the publication) [Bishnoi 2018]; 0.0477 mM for L-fucose (at 37°C, pH not specified in the publication) [Bishnoi 2018]; 0.076 mM for alpha-D-GalNAc-(1->3)-[alpha-L-Fuc-(1->2)]-beta-D-Gal-(1->4)-D-GlcNAc (at 37°C, pH not specified in the publication) [Bishnoi 2018]; 0.139 mM for alpha-L-Fuc-(1->2)-beta-D-Gal-(1->3)-[alpha-L-Fuc-(1->4)]-D-GlcNAc (at 37°C, pH not specified in the publication) [Bishnoi 2018]; 0.198 mM for beta-D-Gal-(1->3)-[alpha-L-Fuc-(1->4)]-beta-D-GlcNAc-(1->3)-beta-D-Gal-(1->4)-[alpha-L-Fuc-(1->3)]-D-Glc (at 37°C, pH not specified in the publication) [Bishnoi 2018]; 0.255 mM for beta-D-Gal-(1->4)-[alpha-L-Fuc-(1->3)]-beta-D-GlcNAc-(1->3)-D-Gal (at 37°C, pH not specified in the publication) [Bishnoi 2018]; 0.293 mM for beta-D-Gal-(1->3)-[alpha-L-Fuc-(1->4)]-beta-D-GalNAc-(1->3)-D-Gal (at 37°C, pH not specified in the publication) [Bishnoi 2018]; 0.485 mM for 3'-fucosyllactose (at 37°C, pH not specified in the publication) [Bishnoi 2018]
KM in Streptosporangium roseum: 0.01059 mM for 4-methylumbelliferyl alpha-L-fucopyranoside (at 37°C, pH not specified in the publication) [Bishnoi 2018]
Variants in Streptosporangium roseum: D244A (the enzyme has a mutation in the active site of the alpha-L-fucosidase domain) [Bishnoi 2018]; D244A/H623A/R651A/R658A (the enzyme has a mutation in the active site of the alpha-L-fucosidase domain) [Bishnoi 2018]
Subunits in Streptosporangium roseum: x * 78000, SDS-PAGE [Bishnoi 2018]
pH range in Streptosporangium roseum: 5.6-7.5 (the enzyme is optimally active at pH 5.6 to 7.5. Some alpha-L-fucosidase activity is retained at pH 9.2, but no significant activity is found at pH 2.6 and 4.5) [Bishnoi 2018]
Temperature optimum in Streptosporangium roseum: 37 °C [Bishnoi 2018]
Temperature range in Streptosporangium roseum: 20-45 °C (more than 50% activity between 20 and 45°C) [Bishnoi 2018]
Cloning in Streptosporangium roseum: expressed in Escherichia coli BL21(DE3) cells [Bishnoi 2018]
Names used in Streptosporangium roseum: alpha-L-fucosidase [Bishnoi 2018]; FucNaFLD [Bishnoi 2018]

Protein in Bacillus cereus: studied in [Miura 2005]
Natural substrates and products in Bacillus cereus: inductively produced in culture medium containing porcine gastric mucin, weakly induced by L-fucose and D-arabinose, but not by other sugars including D-glucose [Miura 2005]
Substrates and products in Bacillus cereus: Fucalpha(1-2)Galbeta(1-3)GlcNAcbeta(1-3)Galbeta(1-4)Glc + H2O -> L-fucose + Galbeta(1-3)GlcNAcbeta(1-3)Galbeta(1-4)Glc (i.e. lacto-N-fucopentaose I, at 29% of the activity with 2'-fucosyllactose) [Miura 2005]; Fucalpha(1-2)Galbeta(1-4)Glc + H2O -> L-fucose + Galbeta(1-4)Glc (i.e. 2'-fucosyllactose) [Miura 2005]; Galbeta(1-4)(Fucalpha(1-3))Glc + H2O -> ? (i.e. 3-fucosyllactose, at 0.85% of the activity with 2'-fucosyllactose) [Miura 2005]; porcine gastric mucin + H2O -> ? (at 33% of the activity with 2'-fucosyllactose) [Miura 2005]
Activators (+) in Bacillus cereus: maltose (10 mM, 10% activation) [Miura 2005]; NEM (1 mM, 20% activation) [Miura 2005]
Inhibitors (-) in Bacillus cereus: BaCl2 (1 mM, 63% inhibition) [Miura 2005]; CaCl2 (1 mM, 60% inhibition) [Miura 2005]; CoCl2 (1 mM, 38% inhibition) [Miura 2005]; CuSO4 (1 mM, 86% inhibition) [Miura 2005]; cysteine (1 mM, 27% inhibition) [Miura 2005]; D-mannose (10 mM, 22% inhibition) [Miura 2005]; dithiothreitol (1 mM, 22% inhibition) [Miura 2005]; EDTA (1 mM, 23% inhibition) [Miura 2005]; FeSO4 (1 mM, complete inhibition) [Miura 2005]; glutathione (1 mM, 21% inhibition) [Miura 2005]; Hg2+ (0.1 mM, complete inhibition) [Miura 2005]; L-fucose (10 mM, 91% inhibition) [Miura 2005]; lactose (10 mM, 27% inhibition) [Miura 2005]; NEM (0.1 mM, 24% inhibition) [Miura 2005]; NiSO4 (1 mM, 59% inhibition) [Miura 2005]; p-mercuribenzoate (1 mM, 23% inhibition) [Miura 2005]; ZnCl2 (1 mM, 43% inhibition) [Miura 2005]
Specific activity in Bacillus cereus: 51.1 µmol/min/mg [Miura 2005]
Localisation in Bacillus cereus: extracellular [Miura 2005]
Source tissue in Bacillus cereus: culture medium (inductively produced in culture medium containing porcine gastric mucin, weakly induced by L-fucose and D-arabinose, but not by other sugars including glucose) [Miura 2005]
Subunits in Bacillus cereus: dimer (2 * 81000, SDS-PAGE) [Miura 2005]
Molecular weight in Bacillus cereus: 81000 Da (2 * 81000, SDS-PAGE) [Miura 2005]; 196000 Da (gel filtration) [Miura 2005]
pH optimum in Bacillus cereus: 7 [Miura 2005]
pH range in Bacillus cereus: 5-8 (pH 5.0: about 60% of maximal activity, pH 8.0: about 35% of maximal activity) [Miura 2005]
Temperature optimum in Bacillus cereus: 50 °C [Miura 2005]
Temperature range in Bacillus cereus: 20-60 °C (20°C: about 45% of maximal activity, 60°C: about 45% of maximal activity) [Miura 2005]
pI in Bacillus cereus: 3 (isoelectric focusing) [Miura 2005]
pH stability in Bacillus cereus: 5-9 (37°C, 6 h, stable) [Miura 2005]
Thermal stability in Bacillus cereus: 50 °C (pH 7.0, 10 min, stable up to) [Miura 2005]; 60 °C (pH 7.0, 10 min, about 80% loss of activity) [Miura 2005]

Protein in Clostridium perfringens: studied in [Aminoff 1970, Fan 2016]
Natural substrates and products in Clostridium perfringens: submaxillary glycoprotein + H2O -> L-fucose + ? (degradation of blood group substances) [Aminoff 1970]
Substrates and products in Clostridium perfringens: not: p-nitrophenyl-alpha-L-fucoside, 2-O-, 3-O- and 4-O-alpha-L-fucopyranosylfucoses, 3-O- and 4-O-alpha-L-fucopyranosyl-D-galactoses, action on oligosaccharides and glycoproteins, not: simple methyl nitrophenyl fucosides [Aminoff 1970]; O-alpha-L-fucose-(1-2)-O-beta-D-galactose-(1-4)-D-glucose + H2O -> L-fucose + lactose (i.e. 2-O-alpha-L-fucosyllactose) [Aminoff 1970]; alpha-L-Fuc-(1->2)-D-Gal + H2O -> L-fucose + ? [Fan 2016]; the enzyme does not hydrolyze other fucosyloligosaccharides like Lewisa trisaccharide, Lewisx trisaccharide, 3-fucosyl-GlcNAc, 4-fucosyl-GlcNAc, 6-fucosyl-GlcNAc or 4-nitrophenyl-alpha-L-fucoside [Fan 2016]; porcine gastric mucin + H2O -> L-fucose + ? [Fan 2016]
Inhibitors (-) in Clostridium perfringens: Cu2+ [Aminoff 1970]; EDTA [Aminoff 1970]; Fe2+ [Aminoff 1970]; Fe3+ [Aminoff 1970]; Hg2+ [Aminoff 1970]; iodoacetamide [Aminoff 1970]; p-chloromercuribenzoate [Aminoff 1970]; Zn2+ [Aminoff 1970]
KM in Clostridium perfringens: 6.01 mM for alpha-L-Fuc-(1->2)-D-Gal (at pH 7.0 and 37°C) [Fan 2016]
kcat in Clostridium perfringens: 15.4 s-1 for alpha-L-Fuc-(1->2)-D-Gal (at pH 7.0 and 37°C) [Fan 2016]
kcat/KM in Clostridium perfringens: 2.56 mM-1 s-1 for alpha-L-Fuc-(1->2)-D-Gal (at pH 7.0 and 37°C) [Fan 2016]
Specific activity in Clostridium perfringens: 70 µmol/min/mg [Aminoff 1970]
Function in Clostridium perfringens: metabolism (the enzyme is involved in the degradation of intestinal fucosyl glycans by Clostridium perfringens ATCC 13124) [Fan 2016]
Expression in Clostridium perfringens: up-regulated (the transcription of the enzyme increases to 1.4fold in the presence of porcine gastric mucin) [Fan 2016]
Subunits in Clostridium perfringens: x * 162000, SDS-PAGE [Fan 2016]
Molecular weight in Clostridium perfringens: 200000 Da (value greater than, multiple isozymic forms) [Aminoff 1970]
pH optimum in Clostridium perfringens: 6 [Aminoff 1970]; 8 [Fan 2016]
pH range in Clostridium perfringens: 4.5-8 [Aminoff 1970]
Temperature optimum in Clostridium perfringens: 60 °C [Fan 2016]
Temperature range in Clostridium perfringens: 55 °C (the enzyme maintains over 95% enzyme activity below 55°C) [Fan 2016]
pH stability in Clostridium perfringens: 4-11 (the enzyme is stable at pH 4.0-11.0) [Fan 2016]
Stability in Clostridium perfringens: dialysis, water: rapid loss of activity, buffers: precipitation with considerable inactivation below pH 5.5 [Aminoff 1970]; lyophilization causes inactivation [Aminoff 1970]; repeated freezing and thawing causes inactivation [Aminoff 1970]
Cloning in Clostridium perfringens: expressed in Escherichia coli BL21(DE3) cells [Fan 2016]
Names used in Clostridium perfringens: 1,2-alpha-L-fucosidase [Fan 2016]; Afc3 [Fan 2016]

Protein in Bacillus fulminans: studied in [Kochibe 1973]
Substrates and products in Bacillus fulminans: 2'-fucosyllactose + H2O -> fucose + lactose [Kochibe 1973]; alpha-Fuc-(1-2)-beta-Gal-(1-3)-beta-GlcNAc-(1-3)-beta-Gal-(1-4-)-beta-Glc + H2O -> alpha-L-fucose + beta-Gal-(1-3)-beta-GlcNAc-(1-3)-beta-Gal-(1-4)-beta-Glc [Kochibe 1973]; glycopeptide desialyzed porcine submaxillary mucin + H2O -> ? [Kochibe 1973]; glycoprotein + H2O -> ? [Kochibe 1973]; lacto-N-fucopentaose I -> ? [Kochibe 1973]; mucin + H2O -> L-fucose + ? (porcine submaxillary and glycopeptide of desialyzed mucin) [Kochibe 1973]; O-alpha-L-fucose-(1-2)-O-beta-D-galactose-(1-4)-D-glucose + H2O -> L-fucose + lactose (i.e. 2-O-alpha-L-fucosyllactose) [Kochibe 1973]; porcine submaxillary mucin + H2O -> ? [Kochibe 1973]
Inhibitors (-) in Bacillus fulminans: deoxycholate [Kochibe 1973]; EDTA [Kochibe 1973]; Hg2+ [Kochibe 1973]; Mn2+ [Kochibe 1973]; SDS [Kochibe 1973]
KM in Bacillus fulminans: 0.175 mM for glycoprotein (hog, submaxillary) [Kochibe 1973]; 0.33 mM for porcine submaxillary mucin [Kochibe 1973]; 1.6 mM for glycopeptide desialyzed porcine submaxillary mucin [Kochibe 1973]; 2 mM for alpha-Fuc-(1-2)-beta-Gal-(1-3)-beta-GlcNAc-(1-3)-beta-Gal-(1-4-)-beta-Glc [Kochibe 1973]; 2.5 mM for 2'-fucosyllactose [Kochibe 1973]
Specific activity in Bacillus fulminans: 0.12 µmol/min/mg [Kochibe 1973]
Molecular weight in Bacillus fulminans: 70000-80000 Da (gel filtration) [Kochibe 1973]
Thermal stability in Bacillus fulminans: 50 °C (5 min, no loss of activity) [Kochibe 1973]; 60 °C (5 min, 7% loss of activity) [Kochibe 1973]; 70 °C (5 min, 77% loss of activity) [Kochibe 1973]; 80 °C (5 min, complete loss of activity) [Kochibe 1973]

Protein in Thermotoga maritima: TM_0306 (Q9WYE2) [Wu 2010]
Inhibitors (-) in Thermotoga maritima: (2R,3R,4R,5R,6S)-2-(aminomethyl)-6-methylpiperidine-3,4,5-triol [Wu 2010]; (2R,3S,4S,5R,6S)-2-benzyl-6-methylpiperidine-3,4,5-triol [Wu 2010]; (2S,3R,4S,5S,6R)-2-methyl-6-(propan-2-yl)piperidine-3,4,5-triol [Wu 2010]; 2-(1H-indol-3-yl)-N-[[(2R,3S,4S,5R,6S)-3,4,5-trihydroxy-6-methylpiperidin-2-yl]methyl]acetamide [Wu 2010]; 2-cyclopentyl-2-phenyl-N-[[(2R,3S,4S,5R,6S)-3,4,5-trihydroxy-6-methylpiperidin-2-yl]methyl]acetamide [Wu 2010]; 3-(1H-indol-3-yl)-N-[[(2R,3S,4S,5R,6S)-3,4,5-trihydroxy-6-methylpiperidin-2-yl]methyl]propanamide [Wu 2010]; 9-oxo-N-[[(2R,3S,4S,5R,6S)-3,4,5-trihydroxy-6-methylpiperidin-2-yl]methyl]-9H-fluorene-1-carboxamide [Wu 2010]; N-[[(2R,3S,4S,5R,6S)-3,4,5-trihydroxy-6-methylpiperidin-2-yl]methyl]-1-benzofuran-2-carboxamide [Wu 2010]; N-[[(2R,3S,4S,5R,6S)-3,4,5-trihydroxy-6-methylpiperidin-2-yl]methyl]-1H-indole-2-carboxamide [Wu 2010]; N-[[(2R,3S,4S,5R,6S)-3,4,5-trihydroxy-6-methylpiperidin-2-yl]methyl]acetamide [Wu 2010]
Ki in Thermotoga maritima: 0.000000105 mM for 3-(1H-indol-3-yl)-N-[[(2R,3S,4S,5R,6S)-3,4,5-trihydroxy-6-methylpiperidin-2-yl]methyl]propanamide (pH and temperature not specified in the publication) [Wu 2010]; 0.000000427 mM for N-[[(2R,3S,4S,5R,6S)-3,4,5-trihydroxy-6-methylpiperidin-2-yl]methyl]-1H-indole-2-carboxamide (pH and temperature not specified in the publication) [Wu 2010]; 0.000000441 mM for N-[[(2R,3S,4S,5R,6S)-3,4,5-trihydroxy-6-methylpiperidin-2-yl]methyl]-1-benzofuran-2-carboxamide (pH and temperature not specified in the publication) [Wu 2010]; 0.000000475 mM for 2-(1H-indol-3-yl)-N-[[(2R,3S,4S,5R,6S)-3,4,5-trihydroxy-6-methylpiperidin-2-yl]methyl]acetamide (pH and temperature not specified in the publication) [Wu 2010]; 0.00000447 mM for N-[[(2R,3S,4S,5R,6S)-3,4,5-trihydroxy-6-methylpiperidin-2-yl]methyl]acetamide (pH and temperature not specified in the publication) [Wu 2010]; 0.0000163 mM for (2R,3R,4R,5R,6S)-2-(aminomethyl)-6-methylpiperidine-3,4,5-triol (pH and temperature not specified in the publication) [Wu 2010]; 0.001005 mM for 2-cyclopentyl-2-phenyl-N-[[(2R,3S,4S,5R,6S)-3,4,5-trihydroxy-6-methylpiperidin-2-yl]methyl]acetamide (pH and temperature not specified in the publication) [Wu 2010]; 0.005 mM for (2R,3S,4S,5R,6S)-2-benzyl-6-methylpiperidine-3,4,5-triol (pH and temperature not specified in the publication) [Wu 2010]; 0.006 mM for (2S,3R,4S,5S,6R)-2-methyl-6-(propan-2-yl)piperidine-3,4,5-triol (pH and temperature not specified in the publication) [Wu 2010]
Names used in Thermotoga maritima: alpha-fucosidase [Wu 2010]

Protein in Tannerella forsythia: studied in [Megson 2015]
Substrates and products in Tannerella forsythia: 2'-fucosyllactose + H2O -> L-fucose + lactose [Megson 2015]; 4-nitrophenyl alpha-L-fucopyranoside + H2O -> 4-nitrophenol + L-fucopyranose [Megson 2015]; alpha-L-Fuc-(1->6)-beta-D-GlcNAc + H2O -> ? (the enzyme also possesses alpha(1,6) specificity on small unbranched substrates) [Megson 2015]; bovine submaxillary mucin + H2O -> L-fucose + ? [Megson 2015]; the alpha(1,3) and alpha(1,4) linkages are not cleaved on 3-fucosyllactose and the Lewis A trisaccharide, respectively. The enzyme is also inactive on A antigen tetraose and alpha-L-Fuc-(1->4)-beta-D-Gal [Megson 2015]
Inhibitors (-) in Tannerella forsythia: deoxyfuconojirimycin (complete inhibition at 0.0001 mM) [Megson 2015]; L-fucose (complete inhibition at 0.25 mM) [Megson 2015]
KM in Tannerella forsythia: 0.67 mM for 4-nitrophenyl alpha-L-fucopyranoside (at pH 9.0 and 22°C) [Megson 2015]
Function in Tannerella forsythia: physiological function (the enzyme contributes to the virulence of Tannerella forsythia) [Megson 2015]
Localisation in Tannerella forsythia: membrane [Megson 2015]
Subunits in Tannerella forsythia: x * 51000, SDS-PAGE [Megson 2015]
pH optimum in Tannerella forsythia: 9 [Megson 2015]
Cloning in Tannerella forsythia: expressed in Escherichia coli BL21(DE3) cells [Megson 2015]
Purification in Tannerella forsythia: Ni-NTA bead chromatography [Megson 2015]
Names used in Tannerella forsythia: alpha(1,2) fucosidase [Megson 2015]; bfo_2737 [Megson 2015]; Fuc1 [Megson 2015]

Protein in Fusarium graminearum: FCO1 (J9UN47) [Cao 2014]
Substrates and products in Fusarium graminearum: 2'-fucosyllactose + H2O -> L-fucose + lactose [Cao 2014]; 4-nitrophenyl-alpha-L-fucoside + H2O -> 4-nitrophenol + L-fucose [Cao 2014]; substrate specificity, overview. No activity with 3-fucosyllactose. The enzyme is also active on xyloglucan [Cao 2014]
KM in Fusarium graminearum: steady-state kinetics of deglycosylated and glycosylated enzyme, overview [Cao 2014]
Function in Fusarium graminearum: evolution (the enzyme belongs to the glycosyl hydrolase family 29, GH29, of retaining fucosidases) [Cao 2014]; the enzyme shows active-site conformational flexibility, structure-function analysis, overview [Cao 2014]
Post-translational modification in Fusarium graminearum: glycoprotein (prediction of three N-glycosylation sites on Asn187, Asn280, and Asn401 (residues numbered for the protein without signal peptide). Deglycosylation of the recombinant enzyme expressed from Pichia pastoris by treatment with Endo H or peptide N-glycosidase F. The N-glycans on Asn-280 of the TIM barrel domain retained a chitobiose core and high mannose type substitutions, GlcNAc-beta1-4GlcNAc-beta1-4(Man-alpha1-6)Man-alpha1-3Man-alpha1-2Man-alpha1-2Man, possibly protected from EndoH by the beta,gamma-crystallin domain. The other two N-glycosylation sites Asn187 and Asn401 are each attached to one GlcNAc residue, indicative of Endo H cleavage. No effect of Endo H deglycosylation on the catalytic efficiency with small fucosylated substrates or on thermal stability, but higher solubility of the glycosylated than the deglycosylated enzyme) [Cao 2014]
Subunits in Fusarium graminearum: monomer (crystal structure analysis, solution small angle x-ray scattering) [Cao 2014]
pH optimum in Fusarium graminearum: 5 (assay at) [Cao 2014]
Temperature optimum in Fusarium graminearum: 37 °C (assay at) [Cao 2014]
Crystal structure in Fusarium graminearum: purified deglycosylated recombinant enzyme in open or closed form or complexed with L-fucose, sitting-drop vapor diffusion method or batch method, several different crystal forms, mixing 0.001 ml of 14-16 mg/ml Endo H-treated fucosidase in 25 mM Tris, pH 7.5, with 0.001 ml of precipitant solution containing 0.1 M Tris, pH 8.0, and either 30% or 40% w/v PEG MME 2000, 20°C, 2-3 days, X-ray diffraction structure determination and analysis at 1.38-156 A resolution, molecular replacement method [Cao 2014]
Cloning in Fusarium graminearum: sequence comparisons, recombinant enzyme expression of the enzyme including its native signal peptide from pPICZAalpha without the C-terminal Myc/His6 tags in Pichia pastoris, expression of the His6-tagged crystallin domain, residues 501-585, of the enzyme fused to maltose-binding protein at the N-terminus in Escherichia coli [Cao 2014]
Purification in Fusarium graminearum: recombinant enzyme from Pichia pastoris by gel filtration and anion exchange chromatography, recombinant His6-tagged and MBP-fused crystallin domain from Escherichia coli by nickel affinity chromatography [Cao 2014]
Names used in Fusarium graminearum: FgFCO1 [Cao 2014]

References:
[Larson 1988] Larson, G.; Falk, P.; Hoskin, L.C. Degradation of human intestinal glycosphingolipids by extracellular glycosidases from mucin-degrading bacteria of the human fecal flora (1988), J. Biol. Chem., 263, 10790-10798.
[Aminoff 1970] Aminoff, D.; Frurukawa, K. Enzymes that destroy blood group specificity. I. Purification and properties of alpha-L-fucosidase from Clostridium perfringens (1970), J. Biol. Chem., 245, 1659-1669.
[Kochibe 1973] Kochibe, N. Purification and properties of alpha-L-fucosidase from Bacillus fulminans (1973), J. Biochem., 74, 1141-1149.
[Katayama 2004] Katayama, T.; Sakuma, A.; Kimura, T.; Makimura, Y.; Hiratake, J.; Sakata, K.; Yamanoi, T.; Kumagai, H.; Yamamoto, K. Molecular cloning and characterization of Bifidobacterium bifidum 1,2-alpha-L-fucosidase (AfcA), a novel inverting glycosidase (glycoside hydrolase family 95) (2004), J. Bacteriol., 186, 4885-4893.
[Katayama 2005] Katayama, T.; Fujita, K.; Yamamoto, K. Novel bifidobacterial glycosidases acting on sugar chains of mucin glycoproteins (2005), J. Biosci. Bioeng., 99, 457-465.
[Miura 2005] Miura, T.; Okamoto, K.; Yanase, H. Purification and characterization of extracellular 1,2-alpha-L-fucosidase from Bacillus cereus (2005), J. Biosci. Bioeng., 99, 629-635.
[Ruas-Madiedo 2008] Ruas-Madiedo, P.; Gueimonde, M.; Fernandez-Garcia, M.; de los Reyes-Gavilan, C.G.; Margolles, A. Mucin degradation by Bifidobacterium strains isolated from the human intestinal microbiota (2008), Appl. Environ. Microbiol., 74, 1936-1940.
[Nagae 2007] Nagae, M.; Tsuchiya, A.; Katayama, T.; Yamamoto, K.; Wakatsuki, S.; Kato, R. Structural basis of the catalytic reaction mechanism of novel 1,2-alpha-L-fucosidase from Bifidobacterium bifidum (2007), J. Biol. Chem., 282, 18497-18509.
[Wada 2008] Wada, J.; Honda, Y.; Nagae, M.; Kato, R.; Wakatsuki, S.; Katayama, T.; Taniguchi, H.; Kumagai, H.; Kitaoka, M.; Yamamoto, K. 1,2-alpha-l-Fucosynthase: a glycosynthase derived from an inverting alpha-glycosidase with an unusual reaction mechanism (2008), FEBS Lett., 582, 3739-3743.
[Ashida 2009] Ashida, H.; Miyake, A.; Kiyohara, M.; Wada, J.; Yoshida, E.; Kumagai, H.; Katayama, T.; Yamamoto, K. Two distinct alpha-L-fucosidases from Bifidobacterium bifidum are essential for the utilization of fucosylated milk oligosaccharides and glycoconjugates (2009), Glycobiology, 19, 1010-1017.
[Wu 2010] Wu, H.; Ho, C.; Ko, T.; Popat, S.; Lin, C.; Wang, A. Structural basis of alpha-fucosidase inhibition by iminocyclitols with Ki values in the micro- to picomolar range (2010), Angew. Chem., 49, 337-340.
[Cao 2014] Cao, H.; Walton, J.D.; Brumm, P.; Phillips, G.N. Structure and substrate specificity of a eukaryotic fucosidase from Fusarium graminearum (2014), J. Biol. Chem., 289, 25624-25638.
[Liu 2013] Liu, J.; Zheng, M.; Zhang, C.; Xu, D. Amide resonance in the catalysis of 1,2-alpha-L-fucosidase from Bifidobacterium bifidum (2013), J. Phys. Chem. B, 117, 10080-10092.
[Bishnoi 2018] Bishnoi, R.; Mahajan, S.; Ramya, T.N.C. An F-type lectin domain directs the activity of Streptosporangium roseum alpha-L-fucosidase (2018), Glycobiology, 28, 860-875 .
[Fan 2016] Fan, S.; Zhang, H.; Chen, X.; Lu, L.; Xu, L.; Xiao, M. Cloning, characterization, and production of three alpha-L-fucosidases from Clostridium perfringens ATCC 13124 (2016), J. Basic Microbiol., 56, 347-357 .
[Megson 2015] Megson, Z.A.; Koerdt, A.; Schuster, H.; Ludwig, R.; Janesch, B.; Frey, A.; Naylor, K.; Wilson, I.B.; Stafford, G.P.; Messner, P.; Schaeffer, C. Characterization of an alpha-L-fucosidase from the periodontal pathogen Tannerella forsythia (2015), Virulence, 6, 282-292 .